Regulon: CzrA regulon
Species: Clostridium scindens ATCC 35704
Database: RegPrecise 3
Biological process: Zinc resistance; Nickel resistance; Copper resistance; Cobalt resistance; Cadmium resistance
Effector: Zinc ion, (Zn2+); Silver ion, (Ag+); Nickel ion, (Ni2+); Copper ion, (Cu2+); Cobalt ion, (Co2+); Cadmium, ion (Cd2+)
Regulator family: ArsR
Regulator locus tag: CLOSCI_04035
Regulog: CzrA - Clostridia-3
Regulator type: Transcription factor
Regulation mode: repressor
Size: 2 genes in 1 operons
Method: comparative genomics reconstruction; positions are relative to the first gene's start codon

Regulated operons:
- cadA-czrA. Site: CATATGAATAACTGTTCATATG at -63 (score 7.6). Genes: cadA (CLOSCI_04034): Lead, cadmium, zinc and mercury transporting ATPase (EC 3.6.3.3) (EC 3.6.3.5); Copper-translocating P-type ATPase (EC 3.6.3.4); czrA (CLOSCI_04035): Cadmium-dependent transcriptuin regulator, ArsR family.
